Valine, Leucine, and Isoleucine Metabolism in Escherichia coli BL21(DE3)
Subsystem of iB21_1397, a genome-scale metabolic model of Escherichia coli BL21(DE3). It holds 16 reactions and 15 genes.

reaction | equation | compartment | EC | gene rule | PMID
Dihydroxy-acid dehydratase (2,3-dihydroxy-3-methylbutanoate) | (R)-2,3-Dihydroxy-3-methylbutanoate => 3-Methyl-2-oxobutanoate + H2O | cytosol | 4.2.1.9 | ilvD [B21_03598] | -
2-isopropylmalate synthase | 3-Methyl-2-oxobutanoate + Acetyl-CoA + H2O => 3-Carboxy-3-hydroxy-4-methylpentanoate + CoA + H+ | cytosol | 2.3.3.13 | leuA [B21_00075] | -
2-isopropylmalate hydratase | 2-Isopropylmaleate + H2O <=> 3-Carboxy-3-hydroxy-4-methylpentanoate | cytosol | 4.2.1.33 | leuD [B21_00072] and leuC [B21_00073] | -
Valine transaminase | 2-Oxoglutarate + L-Valine <=> 3-Methyl-2-oxobutanoate + L-Glutamate | cytosol | 2.6.1.42, 2.6.1.6 | ilvE [B21_03597] | -
Valine-pyruvate aminotransferase | 3-Methyl-2-oxobutanoate + L-Alanine <=> Pyruvate + L-Valine | cytosol | 2.6.1.66 | avtA [B21_03375] | -
2-aceto-2-hydroxybutanoate synthase | 2-Oxobutanoate + H+ + Pyruvate => (S)-2-Aceto-2-hydroxybutanoate + CO2 | cytosol | 2.2.1.6 | (ilvN [B21_03496] and ilvB [B21_03497]) or (ilvI [B21_00078] and ilvH [B21_00079]) | -
Ketol-acid reductoisomerase (2-Acetolactate) | (S)-2-Aceto-2-hydroxybutanoate + H+ + NADPH <=> (R)-2,3-Dihydroxy-3-methylpentanoate + NADP+ | cytosol | 1.1.1.86 | ilvC [B21_03601] | -
Dihydroxy-acid dehydratase (2,3-dihydroxy-3-methylpentanoate) | (R)-2,3-Dihydroxy-3-methylpentanoate => (S)-3-Methyl-2-oxopentanoate + H2O | cytosol | 4.2.1.9 | ilvD [B21_03598] | -
Isoleucine transaminase | 2-Oxoglutarate + L-Isoleucine <=> (S)-3-Methyl-2-oxopentanoate + L-Glutamate | cytosol | 2.6.1.42 | ilvE [B21_03597] | -
Leucine transaminase (irreversible) | 4-Methyl-2-oxopentanoate + L-Glutamate => 2-Oxoglutarate + L-Leucine | cytosol | 2.6.1.42, 2.6.1.6, 2.6.1.67 | ilvE [B21_03597] or tyrB [B21_03886] | -
Acetolactate synthase | H+ + 2 Pyruvate => (S)-2-Acetolactate + CO2 | cytosol | 2.2.1.6 | (ilvN [B21_03496] and ilvB [B21_03497]) or (ilvI [B21_00078] and ilvH [B21_00079]) | -
Ketol-acid reductoisomerase (2,3-dihydroxy-3-methylbutanoate) | (R)-2,3-Dihydroxy-3-methylbutanoate + NADP+ <=> (S)-2-Acetolactate + H+ + NADPH | cytosol | 1.1.1.86, 1.1.1.383 | ilvC [B21_03601] | -
3-isopropylmalate dehydrogenase | 3-Carboxy-2-hydroxy-4-methylpentanoate + NAD+ => 3-Carboxy-4-methyl-2-oxopentanoate + H+ + NADH | cytosol | 1.1.1.85 | leuB [B21_00074] | -
2-Oxo-4-methyl-3-carboxypentanoate decarboxylation | 3-Carboxy-4-methyl-2-oxopentanoate + H+ => 4-Methyl-2-oxopentanoate + CO2 | cytosol | 1.1.1.85 | none (spontaneous) | -
3-isopropylmalate dehydratase | 3-Carboxy-2-hydroxy-4-methylpentanoate <=> 2-Isopropylmaleate + H2O | cytosol | 4.2.1.33 | leuD [B21_00072] and leuC [B21_00073] | -
L-threonine deaminase | L-Threonine => 2-Oxobutanoate + Ammonium | cytosol | 4.3.1.19 | tdcB [B21_02935] or ilvA [B21_03599] | -